Reaction: (7,8-dihydropterin-6-yl)methyl diphosphate:4-aminobenzoate 2-amino-4-hydroxy-7,8-dihydropteridine-6-methenyltransferase
KEGG reaction R03067

Equation:
6-Hydroxymethyl-7,8-dihydropterin diphosphate + 4-Aminobenzoate <=> Diphosphate + Dihydropteroate

Compounds:
- Diphosphate (C00013, H4P2O7)
- 4-Aminobenzoate (C00568, C7H7NO2)
- Dihydropteroate (C00921, C14H14N6O3)
- 6-Hydroxymethyl-7,8-dihydropterin diphosphate (C04807, C7H11N5O8P2)

Substrate-product pairs:
- 4-Aminobenzoate / Dihydropteroate (RC00121)

Pathways:
- Folate biosynthesis (map00790)
- Metabolic pathways (map01100)
- Biosynthesis of cofactors (map01240)

Modules:
- Tetrahydrofolate biosynthesis, GTP => THF (M00126)
- Tetrahydrofolate biosynthesis, mediated by ribA and trpF, GTP => THF (M00840)
- Tetrahydrofolate biosynthesis, mediated by PTPS, GTP => THF (M00841)

Enzymes:
- dihydropteroate synthase (EC 2.5.1.15)

Orthologs:
- dihydropteroate synthase (folP, K00796): E. coli folP
- dihydroneopterin aldolase / 2-amino-4-hydroxy-6-hydroxymethyldihydropteridine diphosphokinase / dihydropteroate synthase (FOL1, K13939): budding yeast FOL1
- 2-amino-4-hydroxy-6-hydroxymethyldihydropteridine diphosphokinase / dihydropteroate synthase (folKP, K13941): Arabidopsis AT1G69190, AT4G30000
- dihydropteroate synthase type 2 (sul2, K18824)
- dihydropteroate synthase type 3 (sul3, K18825)
- dihydropteroate synthase type 1 (sul1, K18974)
- dihydrofolate synthase / dihydropteroate synthase (folCP, K24102)

Cross-references:
- RHEA: 19952
